A drug group

Class
Metabolizing enzyme substrate
DG03306  FMO substrate

This drug group is FMO1 substrate.
KEGG drug group DG03191

Members
Itopride
D08094  Itopride (INN)
D02729  Itopride hydrochloride (JAN)  <JP>
Teneligliptin
D08616  Teneligliptin (INN)
D09756  Teneligliptin hydrobromide hydrate (JAN)  <JP>
D11968  Teneligliptin hydrobromide (JAN)
D11406  Risdiplam (JAN/USAN/INN)  <JP/US>
D10897  Teneligliptin and canagliflozin  <JP>
